Pathway figure: Androgen Receptor and Its Crosstalk With the Src Kinase During Castrate-Resistant Prostate Cancer Progression
Paper: The Androgen Receptor and Its Crosstalk With the Src Kinase During Castrate-Resistant Prostate Cancer Progression. Lin Gao, et al. Front Oncol. 2022;12:905398. PMC9271573, F1
Text mining of the figure suggests these Homo sapiens genes: AR, FLVCR1, TF

Caption: Castrate-resistant prostate cancer progression is coupled with AR pathway inhibitions. (A) Intracellular mechanisms can be adopted by PCa cells under ARPI treatments that shift the ligand-dependent AR signalling to the ligand-independent AR signalling and AR bypass oncogenic pathways. (B) Intercellular mechanisms can be adopted by tumours under ARPI treatments to select tumours that are less dependent on androgens to survive and populate. During this process, tumours exhibit heterogeneous phenotypes that can be classified by luminal epithelial markers such as AR and PSA and neuroendocrine markers such as chromogranin.
